Regulon: NrdR regulon
Species: Macrococcus caseolyticus JCSC5402
Database: RegPrecise 3
Biological process: Deoxyribonucleotide biosynthesis
Effector: Deoxyribonucleotides
Regulator family: NrdR
Regulator locus tag: MCCL_1350
Regulog: NrdR - Staphylococcaceae
Regulator type: Transcription factor
Regulation mode: repressor
Size: 5 genes in 2 operons
Method: comparative genomics reconstruction; positions are relative to the first gene's start codon

Regulated operons:
- nrdD-nrdG. Sites: ACACCTTATATAGTGT at -66 (score 4.9); ATACTATATATAGCGA at -35 (score 4.9). Genes: nrdD (MCCL_1815): anaerobic ribonucleoside-triphosphate reductase; nrdG (MCCL_1816): anaerobic ribonucleoside-triphosphate reductase activating protein.
- nrdI-nrdE-nrdF. Site: CCACTATATATTGTGT at -150 (score 5.8). Genes: nrdI (MCCL_0482): NrdI protein involved in ribonucleotide reduction; nrdE (MCCL_0483): ribonucleotide-diphosphate reductase alpha subunit; nrdF (MCCL_0484): ribonucleotide-diphosphate reductase beta subunit.
